Pathway figure: Mesolimbic Dopaminergic Signaling with and without Opioids:
Paper: Opioid-Induced Microglia Reactivity Modulates Opioid Reward, Analgesia, and Behavior. Jacob M. Green, et al. Neurosci Biobehav Rev. ;135:104544-104544. PMC9699693, F6

Caption: A.) Mesolimbic Dopamine Pathway in Absence of Opioids: VTA dopaminergic neurons release dopamine into the NAcc. Dopamine then binds to D1R and/or D2R dopamine receptors on NAcc neurons, resulting in reward perception. GABAergic neurons function as a reward “brake system” by inhibiting dopaminergic signaling within the mesolimbic pathway, thereby mediating how rewarding a particular stimulus is.B.) Mesolimbic Dopamine Pathway in Presence of Opioids: Opioids bind to Mu-receptors on VTA GABAergic neurons, thereby removing the reward brake system and allowing for larger amounts of dopamine to be released into the NAcc. Increased release of dopamine within the NAcc results in increased reward perception.
